Drug: Clemastine fumarate (JP18/USP)
KEGG drug D00666
Also called: Tavist (TN)

Properties
* Formula: C21H26ClNO. C4H4O4
* Exact mass: 459.1813
* Mol weight: 459.96

Efficacy
* Antiallergic, H1 receptor antagonist

Diseases
* Allergic rhinitis

Targets
* HRH1

Pathways of the targets
* Calcium signaling pathway (hsa04020)
* Neuroactive ligand-receptor interaction (hsa04080)

Interactions
* CYP inhibition: CYP2D6

Class
* Anti-allergic agent
* DG01557  Histamine receptor antagonist
* DG01482  Histamine receptor H1 antagonist
* Metabolizing enzyme inhibitor
* DG01645  CYP2D6 inhibitor

Classification
* Anatomical Therapeutic Chemical (ATC) classification > D DERMATOLOGICALS > D04 ANTIPRURITICS, INCL. ANTIHISTAMINES, ANESTHETICS, ETC. > D04A ANTIPRURITICS, INCL. ANTIHISTAMINES, ANESTHETICS, ETC. > D04AA Antihistamines for topical use > D04AA14 Clemastine
* Anatomical Therapeutic Chemical (ATC) classification > R RESPIRATORY SYSTEM > R06 ANTIHISTAMINES FOR SYSTEMIC USE > R06A ANTIHISTAMINES FOR SYSTEMIC USE > R06AA Aminoalkyl ethers > R06AA04 Clemastine
* USP drug classification > Respiratory Tract/Pulmonary Agents > Antihistamines > Histamine (H1) Receptor Antagonists, Sedating > Clemastine
* Therapeutic category of drugs in Japan > 4  Agents affecting cellular function > 44  Allergic agents > 441  Antihistamines > 4419  Others
* Classification of Japanese OTC drugs > Agents for nervous and sensory systems > 01 Cold remedy (oral use)
* Classification of Japanese OTC drugs > Agents for otolaryngologic use > 69 Oral medicine for nasal inflammation
* Risk category of Japanese OTC drugs > Second-class OTC drugs > Inorganic and organic chemicals > Clemastine
* Drug groups > Anti-allergic agent > DG01557  Histamine receptor antagonist > DG01482  Histamine receptor H1 antagonist > DG00387  Clemastine
* Drug groups > Metabolizing enzyme inhibitor > DG01645  CYP2D6 inhibitor > DG00387  Clemastine
* Drug classes > Anti-allergic agent > DG01482  Histamine receptor H1 antagonist
* Target-based classification of drugs > G Protein-coupled receptors > Rhodopsin family > Histamine > HRH1
* Drugs listed in the Japanese Pharmacopoeia > Chemicals
* Drug metabolizing enzymes and transporters [br08309.html] > Drug metabolizing enzymes
* Rx-to-OTC switch list in the USA [br08315.html]

Comment
* Diphenhydramine derivative
* Therapeutic category: 4419
* ATC code: D04AA14 R06AA04
* Chemical structure group: DG00387
* Product (DG00387): D00666<JP/US>

Cross-references
* CAS: 14976-57-9
* PubChem: 7847732
* ChEBI: 3739
* LigandBox: D00666
* NIKKAJI: J240.218A
